Type: synthetic organic

Targets:
δ receptor [OPRD1] (agonist, full agonist; pKi 8.5; human; PMID 9686407)
δ receptor [Oprd1] (agonist, full agonist; pIC50 6.2; mouse; PMID 8393575)
κ receptor [Oprk1] (agonist, full agonist; pIC50 9.0; mouse; PMID 8393575)
κ receptor [OPRK1] (agonist, full agonist; pKi 10.0; human; PMID 9686407)
κ receptor [Oprk1] (agonist, full agonist; pKi 8.8; rat; PMID 8234341)
κ receptor [OPRK1] (agonist, full agonist; pKd 9.4; human; PMID 9686407, 9262330)
μ receptor [OPRM1] (agonist, full agonist; pKi 9.5; human; PMID 9686407)

Ligand: ethylketocyclazocine